Text mining of the figure suggests these Homo sapiens genes: SPTSSA, FASN, LIPG, DGKE, PNPLA2, LPL, CERS2, CERS5, PTDSS1, PTDSS2, PLSCR4, SPHK2, PLA2G2A, LPCAT1, SGPP2, ACY1

Caption: Common metabolic pathway motif. Pathways represent synthesis of (a) sphingosine-1-P and sphinganine-1-P, (b) oleic and linoleic acids, (c) diacyl glycerol and lysophosphatidyl serine. Rectangles represent enzymes present in human metabolism. Enzyme genes with altered transcript levels are named. Metabolites are in unboxed text, with signaling molecules in bold font. Red and blue colouring respectively denote elevated and reduced levels. Arrows denote products/substrates linking enzymes, except at the start/end of pathways. Enzymes degrading lysophosphatidyl serine (LPCATs) are generally confined to the endoplasmic reticulum. Abbreviations: C16—hexadecanoic acid, CoA—Coenzyme A, FA—fatty acyl, P—phosphate, Sph-1-P—sphingosine-1-phosphate, Sphg-1-P—sphinganine-1-phosphate.
Paper: Coenzyme A Restriction as a Factor Underlying Pre-Eclampsia with Polycystic Ovary Syndrome as a Risk Factor. Charlie Hodgman, et al. Int J Mol Sci. 2022 Mar;23(5):2785. PMC8911031, F1
Pathway figure: Coenzyme A Restriction as a Factor Underlying Pre-Eclampsia with Polycystic Ovary Syndrome as a Risk Factor
